RHEA:72103: O-propanoyl-(R)-carnitine(out) + Na(+)(out) = O-propanoyl-(R)-carnitine(in) + Na(+)(in)

Left side:
- O-propanoyl-(R)-carnitine [O-propanoyl-L-carnitine] (outside): CHEBI:53210; formula C10H19NO4, charge 0; SMILES CCC(=O)O[C@H](CC(=O)[O-])C[N+](C)(C)C
- Na(+) [sodium(1+)] (outside): CHEBI:29101; formula Na, charge 1; SMILES [Na+]
Right side:
- O-propanoyl-(R)-carnitine [O-propanoyl-L-carnitine] (inside): CHEBI:53210; formula C10H19NO4, charge 0; SMILES CCC(=O)O[C@H](CC(=O)[O-])C[N+](C)(C)C
- Na(+) [sodium(1+)] (inside): CHEBI:29101; formula Na, charge 1; SMILES [Na+]
Reaction SMILES (left to right): CCC(=O)O[C@H](CC(=O)[O-])C[N+](C)(C)C.[Na+]>>CCC(=O)O[C@H](CC(=O)[O-])C[N+](C)(C)C.[Na+]
Status: approved, transport across a membrane, chemically balanced.
Specific form of: an O-acyl-(R)-carnitine(out) + Na(+)(out) = an O-acyl-(R)-carnitine(in) + Na(+)(in) (RHEA:72107)

Enzymes curated in Swiss-Prot (3 proteins, 3 organisms):
- Homo sapiens (Human): SLC22A5, Organic cation/carnitine transporter 2 (O76082; experimental; PMID:10454528)
- Rattus norvegicus (Rat): Slc22a5, Organic cation/carnitine transporter 2 (O70594; experimental; PMID:10454528)
- Mus musculus (Mouse): Slc22a5, Organic cation/carnitine transporter 2 (Q9Z0E8; by similarity)

Literature: PMID:10454528, PMID:10525100
